Methylosome
Organism: Mus musculus
Complex Portal accession: CPX-1023
Also called: Jbp1:Clns1a:Wdr77 complex; Hrmt1l5:Clns1a:Wdr77 complex; Ibp72:Clns1a:Wdr77 complex; Skb1:Clns1a:Wdr77 complex; Prmt5:ClcI:Wdr77 complex; Prmt5:Icln:Wdr77 complex; Prmt5:Clns1a:Mep50 complex; Prmt5:Clns1a:Wd45 complex; 20S methylosome; 20S Prmt5-containing methyltransferase complex

The methylomose is a large protein complex (20S) that possesses arginine methyltransferase activity and modifies specific arginines to dimethylarginines in the arginine- and glycine-rich domains of several spliceosomal Sm proteins. This modification targets these proteins to the survival of motor neurons (SMN) complex for assembly into small nuclear ribonucleoprotein (snRNP) core particles. Binding to Chtop(Q9CY57) recruits the methylosome complex to selective sites on the chromosome, where it methylates Histone H4 Arg-3 and activates the transcription of cancer-related genes.

Properties: Molecular weight 20S. The Prmt5 subunit homo-oligomerizes which probably contributes to the large size of the methylosome.

Gene Ontology: nucleus (GO:0005634); methylosome (GO:0034709); protein methyltransferase activity (GO:0008276); spliceosomal snRNP assembly (GO:0000387); positive regulation of mRNA splicing, via spliceosome (GO:0048026)

Components:
Clns1a (Methylosome subunit pICln, UniProt Q61189)
Prmt5 (Protein arginine N-methyltransferase 5, UniProt Q8CIG8)
Wdr77 (Methylosome protein WDR77, UniProt Q99J09)

EC: 2.1.1.320
Rhea reactions: RHEA:48108
Evidence: biological system reconstruction evidence based on inference from background scientific knowledge used in manual assertion (ECO:0005547)
References: PMID 11756452